Organism: Mus musculus

Receptors in cell-cell communication lists:
[this ligand] (Protocadherin beta-8): listed by CellChatDB v2, ConnectomeDB2025; PCDH signalling; cell-cell contact; PMID 35253643, 32694982, 25171406
Pcdhb6 (Protocadherin beta-6): listed by CellChatDB v2; PCDH signalling; cell-cell contact; PMID 35253643, 32694982

Ligand: Pcdhb8
Protein name: Protocadherin beta-8